Causal activity model. Organism: Mus musculus.

1. activity of Scn11a [PMID 19146922]
   part of: inflammatory response [PMID 19146922]

2. activity of Scn11a [PMID 19146922]
   part of: micturition [PMID 19146922]

3. activity of Scn11a [PMID 19146922]
   part of: response to prostaglandin E [PMID 19146922]

4. activity of Scn11a [PMID 19146922]
   part of: response to cyclophosphamide [PMID 19146922]

Gene products: Scn11a

Model: Scn11a mouse PMID:19146922